EC 1.2.7.7: 3-methyl-2-oxobutanoate dehydrogenase (ferredoxin)

Reaction catalysed:
- 3-methyl-2-oxobutanoate + 2 oxidized [2Fe-2S]-[ferredoxin] + CoA = 2-methylpropanoyl-CoA + 2 reduced [2Fe-2S]-[ferredoxin] + CO2 + H(+)
Other names: 2-ketoisovalerate ferredoxin reductase; 2-oxoisovalerate ferredoxin reductase; 3-methyl-2-oxobutanoate synthase (ferredoxin); branched-chain ketoacid ferredoxin reductase; branched-chain oxo acid ferredoxin reductase; ketoisovalerate ferredoxin reductase; ketoisovalerate oxidoreductase; keto-valine-ferredoxin oxidoreductase; VOR
Comments:
- The enzyme is CoA-dependent and contains thiamine diphosphate and iron-sulfur clusters.
- Preferentially utilizes 2-oxo-acid derivatives of branched chain amino acids, e.g. 3-methyl-2-oxopentanoate, 4-methyl-2-oxo-pentanoate, and 2-oxobutanoate.
- This enzyme is a member of the 2-oxoacid oxidoreductases, a family of enzymes that reversibly catalyze the oxidative decarboxylation of different 2-oxoacids to form their CoA derivatives, and are differentiated based on their substrate specificity.
- For examples of other members of this family, see EC 1.2.7.1 and EC 1.2.7.3.
Class: Oxidoreductases (EC 1.-.-.-) > Acting on the aldehyde or oxo group of donors (EC 1.2.-.-) > With an iron-sulfur protein as acceptor (EC 1.2.7.-)
Rhea reactions: 3-methyl-2-oxobutanoate + 2 oxidized [2Fe-2S]-[ferredoxin] + CoA = 2-methylpropanoyl-CoA + 2 reduced [2Fe-2S]-[ferredoxin] + CO2 + H(+) (RHEA:11712)
Cofactors recorded on its proteins: [4Fe-4S] cluster (5)

Swiss-Prot proteins (20 in 8 organisms):
- Methanothermobacter marburgensis (strain ATCC BAA-927 / DSM 2133 / JCM 14651 / NBRC 100331 / OCM 82 / Marburg) (Methanobacterium thermoautotrophicum): vorB (P80908), vorC (P80909)
- Methanothermobacter thermautotrophicus (strain ATCC 29096 / DSM 1053 / JCM 10044 / NBRC 100330 / Delta H) (Methanobacterium thermoautotrophicum): vorA (O26801), vorB (O26800), vorC (O26799)
- Pyrococcus abyssi (strain GE5 / Orsay): porG (Q9UYY9), vorA (Q9UYZ1), vorB (Q9UYZ2), vorD (Q9UYZ0)
- Pyrococcus endeavori: porG (P84819)
- Pyrococcus furiosus (strain ATCC 43587 / DSM 3638 / JCM 8422 / Vc1): porG (Q51799), vorA (Q51801), vorB (Q51802), vorD (Q51800)
- Pyrococcus horikoshii (strain ATCC 700860 / DSM 12428 / JCM 9974 / NBRC 100139 / OT-3): porG (O58411), vorA (O58413), vorB (O58414), vorD (O58412)
- Thermococcus kodakarensis (strain ATCC BAA-918 / JCM 12380 / KOD1) (Pyrococcus kodakaraensis (strain KOD1)): porG (Q5JIK2)
- Thermococcus litoralis (strain ATCC 51850 / DSM 5473 / JCM 8560 / NS-C): porG (P84820)
